MNXR105589: Amino Acid-Polyamine-Organocation (APC)

Reaction: L-leucine (MNXM1106761) [side 1] + L-asparagine (MNXM1107821) [side 2] = L-leucine (MNXM1106761) [side 2] + L-asparagine (MNXM1107821) [side 1]
Mass and charge balanced. Transport between compartments.
Compounds:
- L-leucine (MNXM1106761; chebi:57427), C6H13NO2, charge 0, SMILES CC(C)C[C@H]([NH3+])C(=O)[O-]
- L-asparagine (MNXM1107821; chebi:58048), C4H8N2O3, charge 0, SMILES NC(=O)C[C@H]([NH3+])C(=O)[O-]
EC numbers: 2.A.3.8.1

The same reaction in each source database:
- BiGG r1643 (Amino Acid-Polyamine-Organocation (APC)): L-Leucine [cytosol] + L-Asparagine [extracellular] = L-Asparagine [cytosol] + L-Leucine [extracellular]
- VMH r1643: L-asparagine [cytosol] + L-leucine [extracellular] => L-asparagine [extracellular] + L-leucine [cytosol]
